RHEA:21152: 4-hydroxyproline epimerase

Enzyme classification: EC 5.1.1.8, 4-hydroxyproline epimerase
Equation: trans-4-hydroxy-L-proline = cis-4-hydroxy-D-proline
Left side:
- trans-4-hydroxy-L-proline [trans-4-hydroxy-L-proline zwitterion]: CHEBI:58375; formula C5H9NO3, charge 0; SMILES O=C([O-])[C@@H]1C[C@@H](O)C[NH2+]1
Right side:
- cis-4-hydroxy-D-proline [cis-4-hydroxy-D-proline zwitterion]: CHEBI:57690; formula C5H9NO3, charge 0; SMILES O=C([O-])[C@H]1C[C@@H](O)C[NH2+]1
Reaction SMILES (left to right): O=C([O-])[C@@H]1C[C@@H](O)C[NH2+]1>>O=C([O-])[C@H]1C[C@@H](O)C[NH2+]1
Status: approved, chemically balanced.
Gene Ontology function: GO:0047580 4-hydroxyproline epimerase activity
Cross-references: MetaCyc 4-HYDROXYPROLINE-EPIMERASE-RXN; KEGG R03296

Enzymes curated in Swiss-Prot (50 proteins, 43 organisms):
- Acinetobacter baumannii (strain ATCC 17978 / DSM 105126 / CIP 53.77 / LMG 1025 / NCDC KC755 / 5377): A1S_1325, 4-hydroxyproline 2-epimerase (A3M4A9; experimental; PMID:24980702)
- Acinetobacter baumannii (strain AYE): ABAYE2385, 4-hydroxyproline 2-epimerase (B0VB44; experimental; PMID:24980702)
- Agrobacterium fabrum (strain C58 / ATCC 33970) (Agrobacterium tumefaciens (strain C58)): Atu4684, Trans-3-hydroxy-L-proline dehydratase (A9CH01; experimental; PMID:24980702); Atu0398, 4-hydroxyproline 2-epimerase (A9CKB4; experimental; PMID:24980702)
- Ancylobacter novellus (strain ATCC 8093 / DSM 506 / JCM 20403 / CCM 1077 / IAM 12100 / NBRC 12443 / NCIMB 10456) (Starkeya novella): Snov_0157, 4-hydroxyproline 2-epimerase (D7A0Y3; experimental; PMID:25608448)
- Brucella abortus biovar 1 (strain 9-941): BruAb1_1773, 4-hydroxyproline epimerase (Q57B94; experimental; PMID:17849014)
- Brucella anthropi (strain ATCC 49188 / DSM 6882 / CCUG 24695 / JCM 21032 / LMG 3331 / NBRC 15819 / NCTC 12168 / Alc 37) (Ochrobactrum anthropi): Oant_0439, 4-hydroxyproline 2-epimerase 1 (A6WW16; experimental; PMID:24980702); Oant_1111, 4-hydroxyproline 2-epimerase 2 (A6WXX7; experimental; PMID:24980702)
- Brucella melitensis biotype 1 (strain ATCC 23456 / CCUG 17765 / NCTC 10094 / 16M): BMEI1586, Protein BMEI1586 (Q8YFD6; experimental; PMID:24980702); BMEI0257, 4-hydroxyproline epimerase (Q8YJ29; experimental; PMID:17849014)
- Brucella suis biovar 1 (strain 1330): BR1792, 4-hydroxyproline 2-epimerase (Q8FYS0; experimental; PMID:17849014, PMID:24980702)
- Burkholderia ambifaria (strain ATCC BAA-244 / DSM 16087 / CCUG 44356 / LMG 19182 / AMMD) (Burkholderia cepacia (strain AMMD)): Bamb_3550, 4-hydroxyproline 2-epimerase (Q0B9R9; experimental; PMID:24980702)
- Burkholderia cenocepacia (strain ATCC BAA-245 / DSM 16553 / LMG 16656 / NCTC 13227 / J2315 / CF5610) (Burkholderia cepacia (strain J2315)): BceJ2315_47180, 4-hydroxyproline 2-epimerase (B4EHE6; experimental; PMID:24980702)
- Burkholderia multivorans (strain ATCC 17616 / 249): prdF, 3-hydroxyproline 2-epimerase (A9AKG8; experimental; PMID:24980702); prdF, 4-hydroxyproline 2-epimerase 2 (A9AQW9; experimental; PMID:24980702); prdF, 4-hydroxyproline 2-epimerase 1 (B3D6W2; experimental; PMID:24980702)
- Burkholderia pseudomallei (strain 1106b): BURPS1106B_1521, 4-hydroxyproline 2-epimerase (C5ZMD2; experimental; PMID:24980702)
- Burkholderia pseudomallei (strain 1710b): BURPS1710b_A1887, 4-hydroxyproline 2-epimerase (Q3JHA9; experimental; PMID:24980702)
- Burkholderia pseudomallei (strain K96243): BPSS0332, 4-hydroxyproline epimerase (Q63NG7; experimental; PMID:17849014)
- Burkholderia thailandensis (strain ATCC 700388 / DSM 13276 / CCUG 48851 / CIP 106301 / E264): BTH_II2067, 4-hydroxyproline 2-epimerase (Q2T3J4; experimental; PMID:24980702)
- Cereibacter sphaeroides (strain ATCC 17023 / DSM 158 / JCM 6121 / CCUG 31486 / LMG 2827 / NBRC 12203 / NCIMB 8253 / ATH 2.4.1.) (Rhodobacter sphaeroides): RHOS4_35540, 4-hydroxyproline 2-epimerase (Q3IWG2; experimental; PMID:24980702)
- Cereibacter sphaeroides (strain ATCC 17029 / ATH 2.4.9) (Rhodobacter sphaeroides): Rsph17029_3164, 4-hydroxyproline 2-epimerase (A3PPJ8; experimental; PMID:24980702)
- Chromobacterium violaceum (strain ATCC 12472 / DSM 30191 / JCM 1249 / CCUG 213 / NBRC 12614 / NCIMB 9131 / NCTC 9757 / MK): CV_2826, 4-hydroxyproline 2-epimerase (Q7NU77; experimental; PMID:24980702)
- Chromohalobacter israelensis (strain ATCC BAA-138 / DSM 3043 / CIP 106854 / NCIMB 13768 / 1H11) (Chromohalobacter salexigens): Csal_2705, 4-hydroxyproline 2-epimerase (Q1QU06; experimental; PMID:24980702); Csal_2339, Protein Csal_2339 (Q1QV19; experimental; PMID:24980702)
- Gillisella ampelina (strain ATCC BAA-846 / DSM 112012 / S4) (Agrobacterium vitis): Avi_0518, 4-hydroxyproline 2-epimerase (B9JQV3; experimental; PMID:24980702)
- Paracoccus denitrificans (strain Pd 1222): hypF, 4-hydroxyproline 2-epimerase (A1BBM5; experimental; PMID:24056934, PMID:24980702)
- Planctopirus limnophila (strain ATCC 43296 / DSM 3776 / IFAM 1008 / Mu 290) (Planctomyces limnophilus): Plim_2713, 4-hydroxyproline 2-epimerase (D5SQS4; experimental; PMID:24980702)
- Pseudomonas aeruginosa (strain ATCC 15692 / DSM 22644 / CIP 104116 / JCM 14847 / LMG 12228 / 1C / PRS 101 / PAO1): PA1268, 4-hydroxyproline 2-epimerase (Q9I476; experimental; PMID:17849014, PMID:20665524, PMID:24980702)
- Pseudomonas fluorescens (strain ATCC BAA-477 / NRRL B-23932 / Pf-5): PFL_1412, 4-hydroxyproline 2-epimerase (Q4KGU2; experimental; PMID:24980702)
- Pseudomonas putida (strain ATCC 47054 / DSM 6125 / CFBP 8728 / NCIMB 11950 / KT2440): proR, 4-hydroxyproline 2-epimerase (Q88NF3; experimental; PMID:23995642)
- Pseudomonas putida (strain ATCC 700007 / DSM 6899 / JCM 31910 / BCRC 17059 / LMG 24140 / F1): Pput_1285, 4-hydroxyproline 2-epimerase (A5VZY6; experimental; PMID:24980702)
- Psychrobacter cryohalolentis (strain ATCC BAA-1226 / DSM 17306 / VKM B-2378 / K5): Pcryo_1219, 4-hydroxyproline 2-epimerase (Q1QBF3; experimental; PMID:24980702)
- Rhizobium etli (strain ATCC 51251 / DSM 11541 / JCM 21823 / NBRC 15573 / CFN 42): RHE_CH00452, 4-hydroxyproline 2-epimerase (Q2KD13; experimental; PMID:24980702)
- Rhizobium rhizogenes (strain K84 / ATCC BAA-868) (Agrobacterium radiobacter): Arad_0731, 4-hydroxyproline 2-epimerase 1 (B9J8G8; experimental; PMID:24980702); Arad_8151, 4-hydroxyproline 2-epimerase 2 (B9JHU6; experimental; PMID:24980702)
- Roseibium aggregatum (strain ATCC 25650 / DSM 13394 / JCM 20685 / NBRC 16684 / NCIMB 2208 / IAM 12614 / B1) (Stappia aggregata): SIAM614_28492, 4-hydroxyproline 2-epimerase (A0NXQ7; experimental; PMID:24980702)
- Roseibium alexandrii (strain DSM 17067 / NCIMB 14079 / DFL-11) (Labrenzia alexandrii): SADFL11_2813, 4-hydroxyproline 2-epimerase (B9R4E3; experimental; PMID:24980702)
- Ruegeria pomeroyi (strain ATCC 700808 / DSM 15171 / DSS-3) (Silicibacter pomeroyi): SPOA0266, 4-hydroxyproline 2-epimerase (Q5LKW3; experimental; PMID:24980702)
- Shewanella loihica (strain ATCC BAA-1088 / PV-4): Shew_2363, 4-hydroxyproline 2-epimerase (A3QFI1; experimental; PMID:24980702)
- Spirosoma linguale (strain ATCC 33905 / DSM 74 / LMG 10896 / Claus 1): Slin_1478, 4-hydroxyproline 2-epimerase (D2QN44; experimental; PMID:24980702)
- Streptosporangium roseum (strain ATCC 12428 / DSM 43021 / JCM 3005 / KCTC 9067 / NCIMB 10171 / NRRL 2505 / NI 9100): Sros_6004, 4-hydroxyproline 2-epimerase (D2AV87; experimental; PMID:24980702)
- Xanthomonas campestris pv. campestris (strain ATCC 33913 / DSM 3586 / NCPPB 528 / LMG 568 / P 25): XCC2415, 4-hydroxyproline 2-epimerase (Q8P833; experimental; PMID:24980702)
- Brucella abortus (strain 2308): prpA, 4-hydroxyproline epimerase (Q2YLF3)
- Brucella abortus (strain S19): BAbS19_I16820, 4-hydroxyproline epimerase (B2S7L7)
- Brucella canis (strain ATCC 23365 / NCTC 10854 / RM-666): BCAN_A1830, 4-hydroxyproline epimerase (A9M832)
- Brucella ovis (strain ATCC 25840 / 63/290 / NCTC 10512): BOV_1726, 4-hydroxyproline epimerase (A5VSD5)
- Brucella suis (strain ATCC 23445 / NCTC 10510): BSUIS_B1268, 4-hydroxyproline epimerase (A9WWR5)
- Burkholderia cenocepacia (strain HI2424): Bcen2424_4140, 4-hydroxyproline epimerase (A0AZQ0)
- Rhizobium meliloti (strain 1021) (Ensifer meliloti) (Sinorhizobium meliloti): RB0258, Probable 4-hydroxyproline 2-epimerase (Q92WS1; curator inference; PMID:24980702)

Literature: PMID:24980702, PMID:5469165, PMID:17849014, PMID:20665524
